Left side:
- 3,5,7,9,11-pentaoxododecanoyl-[ACP]: GENERIC:16607; reactive part O-[S-(3,5,7,9,11-pentaoxododecanoyl)pantetheine-4'-phosphoryl]serine residue (CHEBI:155859)
Right side:
- 6,8-dihydroxy-3-(2-oxopropyl)-isocoumarin: CHEBI:155858; formula C12H10O5, charge 0; SMILES CC(=O)Cc1cc2cc(O)cc(O)c2c(=O)o1
- holo-[ACP]: GENERIC:9685; reactive part O-(pantetheine-4'-phosphoryl)-L-serine residue (CHEBI:64479)
- H2O [water]: CHEBI:15377; formula H2O, charge 0; SMILES O
Reaction SMILES (left to right): *N[C@@H](COP(=O)([O-])OCC(C)(C)[C@@H](O)C(=O)NCCC(=O)NCCSC(=O)CC(=O)CC(=O)CC(=O)CC(=O)CC(C)=O)C(*)=O>>CC(=O)CC1=CC2=CC(O)=CC(O)=C2C(=O)O1.*N[C@@H](COP(=O)([O-])OCC(C)(C)[C@@H](O)C(=O)NCCC(=O)NCCS)C(*)=O.[H]O[H]
Status: approved, chemically balanced.

Enzymes curated in Swiss-Prot (1 proteins, 1 organisms):
- Aspergillus nidulans (strain FGSC A4 / ATCC 38163 / CBS 112.46 / NRRL 194 / M139) (Emericella nidulans): ndlB, Thioesterase ndlB (Q5AXB0; physiological direction left-to-right; experimental; PMID:22510154)

Literature: PMID:22510154

These participants make up RHEA:64496: 3,5,7,9,11-pentaoxododecanoyl-[ACP] = 6,8-dihydroxy-3-(2-oxopropyl)-isocoumarin + holo-[ACP] + H2O
